PEX6: pathway-derived functional interactions
Reactome functional interaction network. Organism: Homo sapiens.

PEX6 is functionally linked, without direction, to [same complex, shared input] PEX10, PEX12, PEX13, PEX14, PEX2, PEX5, PEX7, RPS27A, UBA52, UBB, UBC, ZFAND6.
PEX6 is functionally linked, without direction, to [same complex] PEX1, PEX26.